Reaction: sn-glycero-3-phospho-(1'-rac-glycerol) + acyl phosphatidylglycerol tetradec-7-enoyl = Phosphatidylglycerol ditetradec-7-enoyl + 2-Acyl-sn-glycero-3-phosphoglycerol tetradec-7-enoyl
Not balanced or not checked.

The same reaction in each source database:
- ModelSEED: 2-Acyl-sn-glycero-3-phosphoglycerol tetradec-7-enoyl + Phosphatidylglycerol ditetradec-7-enoyl = Glycerophosphoglycerol + acyl phosphatidylglycerol tetradec-7-enoyl

Names: Lysophospholipase L2 (acyltransferase, 2-acyl-glycerophosphoglycerol, n-C14:1); LPLIPAL2ATG141

Source identifiers: ModelSEED rxn08833
MetaNetX MNXR135875
